MNXR150440: UTP:monosaccharide-1-phosphate uridylyltransferase

Reaction: UTP + beta-L-Aldose 1-phosphate = diphosphate + a UDP-monosaccharide
Not balanced or not checked.
Compounds:
- UTP (MNXM1101474; chebi:46398), C9H11N2O15P3, charge -4, SMILES O=C1C=CN([C@@H]2O[C@H](COP(=O)([O-])OP(=O)([O-])OP(=O)([O-])[O-])[C@@H](O)[C@H]2O)C(=O)N1
- beta-L-Aldose 1-phosphate (MNXM733631; seedM:cpd11794)
- diphosphate (MNXM11; chebi:33019), HO7P2, charge -3, SMILES [H]OP(=O)([O-])OP(=O)([O-])[O-]
- a UDP-monosaccharide (MNXM5982; chebi:140359), C9H11N2O12P2*, charge -2, SMILES [*]OP(=O)([O-])OP(=O)([O-])OC[C@H]1O[C@@H](N2C=CC(=O)NC2=O)[C@H](O)[C@@H]1O
EC numbers: 2.7.7.64 (UTP-monosaccharide-1-phosphate uridylyltransferase)

The same reaction in each source database:
- ModelSEED rxn14361 (UTP:monosaccharide-1-phosphate uridylyltransferase; R08845): UTP + beta-L-Aldose 1-phosphate = PPi + UDP-sugar
